Valine, Leucine, and Isoleucine Metabolism in Escherichia coli ATCC 8739
Subsystem of iEcolC_1368, a genome-scale metabolic model of Escherichia coli ATCC 8739. It holds 16 reactions and 15 genes.

1. Dihydroxy-acid dehydratase (2,3-dihydroxy-3-methylbutanoate) (DHAD1), EC 4.2.1.9
   (R)-2,3-Dihydroxy-3-methylbutanoate → 3-Methyl-2-oxobutanoate + H2O  (cytosol)
   Genes: EcolC_4231
   Rhea 24810, 24811; KEGG R04441; MetaNetX MNXR97358

2. 2-isopropylmalate synthase (IPPS), EC 2.3.3.13
   3-Methyl-2-oxobutanoate + Acetyl-CoA + H2O → 3-Carboxy-3-hydroxy-4-methylpentanoate + Coenzyme A + H+  (cytosol)
   Genes: EcolC_3583
   Rhea 21527, 21525; KEGG R01213; MetaNetX MNXR100879

3. 2-isopropylmalate hydratase (IPPMIb), EC 4.2.1.33
   2-Isopropylmaleate + H2O ⇌ 3-Carboxy-3-hydroxy-4-methylpentanoate  (cytosol)
   Genes: EcolC_3586 and EcolC_3585
   Rhea 16293, 16295; KEGG R03968; MetaNetX MNXR100826

4. Valine transaminase (VALTA), EC 2.6.1.42, 2.6.1.6
   2-Oxoglutarate + L-Valine ⇌ 3-Methyl-2-oxobutanoate + L-Glutamate  (cytosol)
   Genes: EcolC_4232
   Rhea 24813, 24816; KEGG R01214; MetaNetX MNXR96230

5. Valine-pyruvate aminotransferase (VPAMTr_copy1), EC 2.6.1.66
   3-Methyl-2-oxobutanoate + L-Alanine ⇌ Pyruvate + L-Valine  (cytosol)
   Genes: EcolC_0142
   Rhea 22915, 22914; KEGG R01215; MetaNetX MNXR105217

6. 2-aceto-2-hydroxybutanoate synthase (ACHBS), EC 2.2.1.6
   2-Oxobutanoate + H+ + Pyruvate → (S)-2-Aceto-2-hydroxybutanoate + CO2  (cytosol)
   Genes: (EcolC_0029 and EcolC_0028) or (EcolC_3580 and EcolC_3579)
   Rhea 27657, 27655; KEGG R08648; MetaNetX MNXR95260

7. Ketol-acid reductoisomerase (2-Acetolactate) (KARA2), EC 1.1.1.86
   (S)-2-Aceto-2-hydroxybutanoate + H+ + Nicotinamide adenine dinucleotide phosphate - reduced ⇌ (R)-2,3-Dihydroxy-3-methylpentanoate + Nicotinamide adenine dinucleotide phosphate  (cytosol)
   Genes: EcolC_4228
   Rhea 13496, 13494; MetaNetX MNXR100902

8. Dihydroxy-acid dehydratase (2,3-dihydroxy-3-methylpentanoate) (DHAD2), EC 4.2.1.9
   (R)-2,3-Dihydroxy-3-methylpentanoate → (S)-3-Methyl-2-oxopentanoate + H2O  (cytosol)
   Genes: EcolC_4231
   Rhea 27694, 27696; KEGG R05070; MetaNetX MNXR97359

9. Isoleucine transaminase (ILETA), EC 2.6.1.42
   2-Oxoglutarate + L-Isoleucine ⇌ (S)-3-Methyl-2-oxopentanoate + L-Glutamate  (cytosol)
   Genes: EcolC_4232
   Rhea 24803, 24802; KEGG R02199; MetaNetX MNXR96228

10. Leucine transaminase (irreversible) (LEUTAi), EC 2.6.1.42, 2.6.1.6, 2.6.1.67
   4-Methyl-2-oxopentanoate + L-Glutamate → 2-Oxoglutarate + L-Leucine  (cytosol)
   Genes: EcolC_4232 or EcolC_3974
   Rhea 18323, 18324; KEGG R01090; MetaNetX MNXR96229

11. Acetolactate synthase (ACLS), EC 2.2.1.6
   H+ + 2 Pyruvate → (S)-2-Acetolactate + CO2  (cytosol)
   Genes: (EcolC_0029 and EcolC_0028) or (EcolC_3580 and EcolC_3579)
   Rhea 25252, 25251; KEGG R00226; MetaNetX MNXR95271

12. Ketol-acid reductoisomerase (2,3-dihydroxy-3-methylbutanoate) (KARA1), EC 1.1.1.86, 1.1.1.383
   (R)-2,3-Dihydroxy-3-methylbutanoate + Nicotinamide adenine dinucleotide phosphate ⇌ (S)-2-Acetolactate + H+ + Nicotinamide adenine dinucleotide phosphate - reduced  (cytosol)
   Genes: EcolC_4228
   Rhea 22070, 22068; KEGG R04439; MetaNetX MNXR97523

13. 3-isopropylmalate dehydrogenase (IPMD), EC 1.1.1.85
   3-Carboxy-2-hydroxy-4-methylpentanoate + Nicotinamide adenine dinucleotide → 3-Carboxy-4-methyl-2-oxopentanoate + H+ + Nicotinamide adenine dinucleotide - reduced  (cytosol)
   Genes: EcolC_3584
   Rhea 10894, 10893; KEGG R04426; MetaNetX MNXR100878

14. 2-Oxo-4-methyl-3-carboxypentanoate decarboxylation (OMCDC), EC 1.1.1.85
   3-Carboxy-4-methyl-2-oxopentanoate + H+ → 4-Methyl-2-oxopentanoate + CO2  (cytosol)
   Genes: none (spontaneous)
   Rhea 25078, 25080; KEGG R01652; MetaNetX MNXR102180

15. 3-isopropylmalate dehydratase (IPPMIa), EC 4.2.1.33
   3-Carboxy-2-hydroxy-4-methylpentanoate ⇌ 2-Isopropylmaleate + H2O  (cytosol)
   Genes: EcolC_3586 and EcolC_3585
   Rhea 10679, 10677; KEGG R04001; MetaNetX MNXR100827

16. L-threonine deaminase (THRD_L), EC 4.3.1.19
   L-Threonine → 2-Oxobutanoate + Ammonium  (cytosol)
   Genes: EcolC_0581 or EcolC_4230
   Rhea 22108, 22111; KEGG R00996; MetaNetX MNXR104714